Organism: Mus musculus
Source: CORUM 5.0

Subunits:
1. Cdk5
2. Cdk5r1

Complex: Cdk5-Cdk5r1 complex